EC 1.1.9.1: alcohol dehydrogenase (azurin) (BRENDA)
Reaction: a primary alcohol + azurin = an aldehyde + reduced azurin
Class: Oxidoreductases > Acting on the CH-OH group of donors > With a copper protein as acceptor
Synonyms: ADH IIB, ADH IIG, EC 1.1.98.1, QH-ADH, quinohaemoprotein alcohol dehydrogenase, quinohemoprotein alcohol dehydrogenase

Protein in Comamonas testosteroni: studied in [Groen 1986, De Jong 1995a, De Jong 1995b, Jongejan 2003, Oubrie 2001, Somers 1999, Geerlof 1994, Stigter 1997]; qheDH (Q46444) [Oubrie 2002]
Substrates and products in Comamonas testosteroni: 1-butanol + N,N,N',N'-tetramethyl-p-phenylenediamine <=> butanal + ? [Groen 1986]; 1-octanol + N,N,N',N'-tetramethyl-p-phenylenediamine <=> octanal + ? [Groen 1986]; 1-pentanol + N,N,N',N'-tetramethyl-p-phenylenediamine <=> pentanal + ? [Groen 1986]; 1-propanol + N,N,N',N'-tetramethyl-p-phenylenediamine <=> propanal + ? [Groen 1986]; 6-aminohexan-1-ol + N,N,N',N'-tetramethyl-p-phenylenediamine <=> 6-aminohexanal + ? [Groen 1986]; acetaldehyde + reduced N,N,N',N'-tetramethyl-p-phenylenediamine <=> ethanol + N,N,N',N'-tetramethyl-p-phenylenediamine [Groen 1986]; benzyl alcohol + N,N,N',N'-tetramethyl-p-phenylenediamine <=> benzaldehyde + ? [Groen 1986]; butanal + reduced N,N,N',N'-tetramethyl-p-phenylenediamine <=> 1-butanol + N,N,N',N'-tetramethyl-p-phenylenediamine [Groen 1986]; butane-1,3-diol + N,N,N',N'-tetramethyl-p-phenylenediamine <=> ? [Groen 1986]; ethanol + cytochrome c <=> ethanal + reduced cytochrome c (5% of the activity with Wurster's Blue. In presence of phenazine methosulfate, 60% of the activity with Wurster's Blue) [Groen 1986]; ethanol + ferricyanide <=> ethanal + ferrocyanide (100% of the activity with Wurster's Blue) [Groen 1986]; ethanol + N,N,N',N'-tetramethyl-p-phenylenediamine -> ethanal + ? (i.e. Wurster's Blue) [Groen 1986]; ethanol + oxidized 2,6-dichlorophenolindophenol <=> ethanal + reduced 2,6-dichlorophenolindophenol (10% of the activity with Wurster's Blue. In presence of phenazine methosulfate, 75% of the activity with Wurster's Blue) [Groen 1986]; formaldehyde + N,N,N',N'-tetramethyl-p-phenylenediamine <=> methanol + ? [Groen 1986]; octanal + reduced N,N,N',N'-tetramethyl-p-phenylenediamine <=> 1-octanol + N,N,N',N'-tetramethyl-p-phenylenediamine [Groen 1986]; n-butanol + ferricyanide -> butanal + ferrocyanide [De Jong 1995b]; ethanol + ferricyanide -> ethanal + ferrocyanide [Jongejan 2003]; rac-2,2-dimethyl-4-hydroxymethyl-1,3-dioxolane + ferricyanide -> ? + ferrocyanide (i.e. solketal. Enantiomeric ratio is 30 for solketal and 6 for rac-2,2-dimethyl-4-[1,1-2H]hydroxymethyl-1,3-[5,5,4-2H]dioxolane, d5-solketal. Isotopic substitution affects the relative kinetic weights of the initial hydron/deuteron transfer from substrate to cofactor and the subsequent proton/deuteron shift in the cofactor-product complex) [Jongejan 2003]; (R)-2-butanol + ferricyanide -> butan-2-one + ferrocyanide (enzyme electrode, 6.5% of vmax with 1-butanol, soluble enzyme, 6% of vmax with 1-butanol. With enzyme electrode, (S)-enantiomer is 13fold preferred over (R)-enantiomer, with soluble enzyme 13.5fold, respectively) [Somers 1999]
Substrates and products in Comamonas testosteroni: (R)-2-heptanol + ferricyanide -> heptan-2-one + ferrocyanide (enzyme electrode, 10% of vmax with 1-butanol, soluble enzyme, 5.5% of vmax with 1-butanol. With enzyme electrode, (S)-enantiomer is 82fold preferred over (R)-enantiomer, with soluble enzyme 315fold, respectively) [Somers 1999]; (R)-2-hexanol + ferrocyanide -> hexan-2-one + ferricyanide (enzyme electrode, 14% of vmax with 1-butanol, soluble enzyme, 9% of vmax with 1-butanol. With enzyme electrode, (S)-enantiomer is 35fold preferred over (R)-enantiomer, with soluble enzyme 105fold, respectively) [Somers 1999]; (R)-2-octanol + ferrocyanide -> octan-2-one + ferricyanide (enzyme electrode, 8% of vmax with 1-butanol. With enzyme electrode, (S)-enantiomer is 82fold preferred over (R)-enantiomer, with soluble enzyme 800fold, respectively) [Somers 1999]; (R)-glycidol + ferrocyanide -> ? + ferricyanide (enzyme electrode, 37% of vmax with 1-butanol, soluble enzyme, 1.6% of vmax with 1-butanol. With enzyme electrode, (S)-enantiomer is 0.9fold preferred over (R)-enantiomer, with soluble enzyme no distinction) [Somers 1999]; (R)-solketal + ferrocyanide -> ? + ferricyanide (enzyme electrode, 35% of vmax with 1-butanol, soluble enzyme, 10% of vmax with 1-butanol. With enzyme electrode, (S)-enantiomer is 39fold preferred over (R)-enantiomer, with soluble enzyme 117fold, respectively) [Somers 1999]; (S)-2-butanol + ferricyanide -> butan-2-one + ferrocyanide (enzyme electrode, 14% of vmax with 1-butanol, soluble enzyme, 13% of vmax with 1-butanol. With enzyme electrode, (S)-enantiomer is 13fold preferred over (R)-enantiomer, with soluble enzyme 13.5fold, respectively) [Somers 1999]; (S)-2-heptanol + ferricyanide -> heptan-2-one + ferrocyanide (enzyme electrode, 70% of vmax with 1-butanol, soluble enzyme, 63% of vmax with 1-butanol. With enzyme electrode, (S)-enantiomer is 82fold preferred over (R)-enantiomer, with soluble enzyme 315fold, respectively) [Somers 1999]; (S)-2-hexanol + ferrocyanide -> hexan-2-one + ferricyanide (enzyme electrode, 74% of vmax with 1-butanol, soluble enzyme, 71% of vmax with 1-butanol. With enzyme electrode, (S)-enantiomer is 35fold preferred over (R)-enantiomer, with soluble enzyme 105fold, respectively) [Somers 1999]; (S)-2-octanol + ferrocyanide -> octan-2-one + ferricyanide (enzyme electrode, 82% of vmax with 1-butanol, soluble enzyme, 80% of vmax with 1-butanol. With enzyme electrode, (S)-enantiomer is 82fold preferred over (R)-enantiomer, with soluble enzyme 800fold, respectively) [Somers 1999]
Substrates and products in Comamonas testosteroni: (S)-glycidol + ferrocyanide -> ? + ferricyanide (enzyme electrode, 30% of vmax with 1-butanol, soluble enzyme, 1.6% of vmax with 1-butanol. With enzyme electrode, (S)-enantiomer is 0.9fold preferred over (R)-enantiomer, with soluble enzyme no disticnction) [Somers 1999]; (S)-solketal + ferrocyanide -> ? + ferricyanide (enzyme electrode, 9% of vmax with 1-butanol, 0.7% of vmax with 1-butanol. With enzyme electrode, (S)-enantiomer is 39fold preferred over (R)-enantiomer, with soluble enzyme 117fold, respectively) [Somers 1999]; 1,3-butanediol + ferricyanide -> ? + ferrocyanide (enzyme electrode, 91% of vmax with 1-butanol) [Somers 1999]; 1-butanol + ferricyanide -> butanal + ferrocyanide (maximum velocity rate for both enzyme electrode and soluble enzyme) [Somers 1999]; 1-octanol + ferrocyanide -> octanal + ferricyanide (enzyme electrode, 95% of vmax with 1-butanol, soluble enzyme, 95% of vmax with 1-butanol) [Somers 1999]; 1-pentanol + ferrocyanide -> pentanal + ferricyanide (enzyme electrode, 93% of vmax with 1-butanol, soluble enzyme, 100% of vmax with 1-butanol) [Somers 1999]; 1-propanol + ferricyanide -> propanal + ferrocyanide (enzyme electrode, 93% of vmax with 1-butanol, soluble enzyme, 90% of vmax with 1-butanol) [Somers 1999]; 2-butanol + ferrocyanide -> butanone + ferricyanide (enzyme electrode, 17% of vmax with 1-butanol, soluble enzyme, 10% of vmax with 1-butanol) [Somers 1999]; 2-octanol + ferrocyanide -> octan-2-one + ferricyanide (enzyme electrode, 84% of vmax with 1-butanol, soluble enzyme, 80% of vmax with 1-butanol) [Somers 1999]; 2-pentanol + ferrocyanide -> pentan-2-one + ferricyanide (enzyme electrode, 40% of vmax with 1-butanol, soluble enzyme, 34% of vmax with 1-butanol) [Somers 1999]; 2-propanol + ferrocyanide -> acetone + ferricyanide (enzyme electrode, 9% of vmax with 1-butanol, soluble enzyme, 6% of vmax with 1-butanol) [Somers 1999]; 3-heptanol + ferrocyanide -> heptan-3-one + ferricyanide (enzyme electrode, 3.7% of vmax with 1-butanol, soluble enzyme, 1% of vmax with 1-butanol) [Somers 1999]; 3-hexanol + ferrocyanide -> hexan-3-one + ferricyanide (enzyme electrode, 6.5% of vmax with 1-butanol, soluble enzyme, 9% of vmax with 1-butanol) [Somers 1999]; 3-methyl-2-pentanol + ferricyanide -> 3-methylpentan-2-one + ferrocyanide (enzyme electrode, 3.7% of vmax with 1-butanol) [Somers 1999]; 3-methyl-2-pentanol + ferricyanide -> 3-methylpentan-2-one + ferrocyanide (enzyme electrode, 9.3% of vmax with 1-butanol) [Somers 1999]
Substrates and products in Comamonas testosteroni: 3-nonanol + ferricyanide -> nonan-3-one + ferrocyanide (enzyme electrode, 4.7% of vmax with 1-butanol, soluble enzyme, 4.5% of vmax with 1-butanol) [Somers 1999]; 3-octanol + ferrocyanide -> octan-3-one + ferricyanide (enzyme electrode, 10% of vmax with 1-butanol, soluble enzyme, 10% of vmax with 1-butanol) [Somers 1999]; 3-pentanol + ferrocyanide -> pentan-3-one + ferricyanide (enzyme electrode, 1% of vmax with 1-butanol, soluble enzyme, 1.4% of vmax with 1-butanol) [Somers 1999]; 4-decanol + ferricyanide -> decan-4-one + ferrocyanide (enzyme electrode, 3.7% of vmax with 1-butanol, soluble enzyme, 3.6% of vmax with 1-butanol) [Somers 1999]; 4-heptanol + ferricyanide -> heptan-4-one + ferrocyanide (enzyme electrode, 9.3% of vmax with 1-butanol, soluble enzyme, 10% of vmax with 1-butanol) [Somers 1999]; 4-methyl-2-pentanol + ferricyanide -> 4-methylpentan-2-one + ferrocyanide (enzyme electrode, 5.6% of vmax with 1-butanol) [Somers 1999]; 5-methyl-2-hexanol + ferricyanide <=> 5-methylhexan-2-one + ferrocyanide [Somers 1999]; cyclohexanol + ferricyanide -> cyclohexanone + ferrocyanide (enzyme electrode, 11% of vmax with 1-butanol, soluble enzyme, 9% of vmax with 1-butanol) [Somers 1999]; ethanol + ferricyanide -> ethanal + ferrocyanide (86% of vmax with 1-butanol, soluble enzyme, 75% of vmax with 1-butanol) [Somers 1999]; no substrate: D-glucose, D-galactose, D-fructose, Alpha-D-methylglucoside, mannitol [Somers 1999]; The affinity of the enzyme for aliphatic alcohols increases with the chain length of the substrate. The same property is observed for secondary alcohols in the series 2-propanol to 2-octanol [Somers 1999]; (R)-3-bromo-2-methyl-1-propanol + ferricyanide <=> (R)-3-bromo-2-methyl-propanal + ferrocyanide [Geerlof 1994]; (R)-solketal + 2 ferricyanide <=> (R)-solketal aldehyde + 2 ferrocyanide + 2 H+ ((R)-enantiomer is prefered, enantiomeric ratio is 30) [Geerlof 1994]; (R)-solketal aldehyde + ferrocyanide <=> (R)-solketal + ferricyanide [Geerlof 1994]; (R)-solketal aldehyde + ferrocyanide <=> (R)-solketal + ferricyanide ((R)-enantiomer is prefered, enantiomeric ratio is 2.8 for initial rate measurement) [Geerlof 1994]; (S)-solketal + 2 ferricyanide <=> (S)-solketal aldehyde + 2 ferrocyanide + 2 H+ (the second step in (S)-solketal conversion is much faster than the first one and that opposite enantiomeric preferences exist for the alcohol and the aldehyde substrates. (R)-enantiomer is prefered, enantiomeric ratio is 30 for initial rate measurement, 117 for progress curve analysis) [Geerlof 1994]
Substrates and products in Comamonas testosteroni: ethanal + ferrocyanide <=> ethanol + ferricyanide [Geerlof 1994, Stigter 1997]; ethanol + ferricyanide <=> ethanal + ferrocyanide [Geerlof 1994, Stigter 1997]; 1,2-cyclohexanediol + ferricyanide -> 2-hydroxycyclohexanone + ferrocyanide [Stigter 1997]; 1,3-cyclohexanediol + ferricyanide -> 3-hydroxycyclohexanone + ferrocyanide [Stigter 1997]; 1-butanol + ferricyanide -> butanal + ferrocyanide [Stigter 1997]; 1-octanol + ferricyanide -> octanal + ferrocyanide [Stigter 1997]; 1-pentanol + ferricyanide -> pentanal + ferrocyanide [Stigter 1997]; 1-propanol + ferricyanide -> propanal + ferrocyanide [Stigter 1997]; 2-butanol + ferricyanide -> butanone + ferrocyanide [Stigter 1997]; 2-methylcyclohexanol + ferricyanide -> 2-methylcyclohexanone + ferrocyanide [Stigter 1997]; 2-octanol + ferricyanide -> octan-2-one + ferrocyanide [Stigter 1997]; 2-pentanol + ferricyanide -> pentan-2-one + ferrocyanide [Stigter 1997]; 2-propanol + ferricyanide -> acetone + ferrocyanide [Stigter 1997]; 3-heptanol + ferricyanide -> heptan-3-one + ferrocyanide [Stigter 1997]; 3-hexanol + ferricyanide -> hexan-3-one + ferrocyanide [Stigter 1997]; 3-methylcyclohexanol + ferricyanide -> 3-methylcyclohexanone + ferrocyanide [Stigter 1997]; 3-nonanol + ferricyanide -> nonan-3-one + ferrocyanide [Stigter 1997]; 3-octanol + ferricyanide -> octan-3-one + ferrocyanide [Stigter 1997]; 3-pentanol + ferricyanide -> pentan-3-one + ferrocyanide [Stigter 1997]; 4-decanol + ferricyanide -> decan-4-one + ferrocyanide [Stigter 1997]; 4-heptanol + ferricyanide -> heptan-4-one + ferrocyanide [Stigter 1997]; cyclohexanol + ferricyanide -> cyclohexanal + ferrocyanide [Stigter 1997]
Cofactors in Comamonas testosteroni: heme (heme group participates in enzymatic mechanism) [Groen 1986]; pyrroloquinoline quinone [Groen 1986]; heme (binding of pyrroloquinoline quinone induces shifts in the resonances of the methyl groups of the heme porphyrin ring in the oxidized form of the apoenzyme and a shift in the methionine heme ligand resonance of the reduced form of the apoenzyme. A major effect of pyrroloquinoline quinone binding to apo-QH-EDH is a rotation of the methionine ligand of heme c. Pyrroloquinoline quinone becomes tightly bound, the event leading to a compact enzyme conformation which is able to catalyze rapid intramolecular electron transfer) [De Jong 1995a]; pyrroloquinoline quinone (binding of pyrroloquinoline quinone induces shifts in the resonances of the methyl groups of the heme porphyrin ring in the oxidized form of the apoenzyme and a shift in the methionine heme ligand resonance of the reduced form of the apoenzyme. A major effect of pyrroloquinoline quinone binding to apo-QH-EDH is a rotation of the methionine ligand of heme c. Pyrroloquinoline quinone becomes tightly bound, the event leading to a compact enzyme conformation which is able to catalyze rapid intramolecular electron transfer) [De Jong 1995a]; heme (holoenzyme contains equimolar amounts of pyrroloquinoline quinone, Ca2+ and covalently bound heme. Low-spin heme protein) [De Jong 1995b]; pyrroloquinoline quinone (holoenzyme contains equimolar amounts of pyrroloquinoline quinone, Ca2+ and covalently bound heme. Reconstitution of apoenzyme with pyrroloquinoline quinone analogues results in a decreased activity and enantioselectivity for the oxidation of chiral alcohols. Possession of the o-quinone or o-quinol moiety is not essential for binding but it is for activity) [De Jong 1995b]; heme (in the crystals, the four hemes in the unit cell have only two different orientations, related by an 180° rotation about the b axis. The heme rings are oriented parallel to the b axis) [Oubrie 2001]
Metals and ions in Comamonas testosteroni: Ca2+ (presence is essential for activity) [Groen 1986]; Ca2+ (holoenzyme contains equimolar amounts of pyrroloquinoline quinone, Ca2+ and covalently bound heme) [De Jong 1995b]
KM in Comamonas testosteroni: 0.001 mM for benzyl alcohol (pH 7.0, 20°C) [Groen 1986]; 0.005 mM for 1-butanol (pH 7.0, 20°C) [Groen 1986]; 0.005 mM for 1-Pentanol (pH 7.0, 20°C) [Groen 1986]; 0.005 mM for 1-Octanol (pH 7.0, 20°C) [Groen 1986]; 0.04 mM for octanal (pH 7.0, 20°C) [Groen 1986]; 0.06 mM for 1-propanol (pH 7.0, 20°C) [Groen 1986]; 0.1 mM for Butanal (pH 7.0, 20°C) [Groen 1986]; 0.2 mM for 6-aminohexan-1-ol (pH 7.0, 20°C) [Groen 1986]; 0.28 mM for Butane-1,3-diol (pH 7.0, 20°C) [Groen 1986]; 0.9 mM for acetaldehyde (pH 7.0, 20°C) [Groen 1986]; 3 mM for formaldehyde (pH 7.0, 20°C) [Groen 1986]; 5 mM for ethanol (pH 7.0, 20°C) [Groen 1986]; 2.2 mM for ethanol (pH 7.5, 25°C) [Jongejan 2003, Stigter 1997]; 0.005 mM for 1-butanol (enzyme electrode, pH 7.7, presence of CaCl2) [Somers 1999]; 0.005 mM for 1-Pentanol (soluble enzyme, pH 7.7, presence of CaCl2) [Somers 1999]; 0.005 mM for 1-Octanol (soluble enzyme, pH 7.7, presence of CaCl2) [Somers 1999]; 0.006 mM for 1-Pentanol (enzyme electrode, pH 7.7, presence of CaCl2) [Somers 1999]; 0.006 mM for 1-Octanol (enzyme electrode, pH 7.7, presence of CaCl2) [Somers 1999]; 0.006 mM for 1-butanol (soluble enzyme, pH 7.7, presence of CaCl2) [Somers 1999]; 0.04 mM for (S)-2-heptanol (soluble enzyme, pH 7.7, presence of CaCl2) [Somers 1999]; 0.05 mM for 2-Octanol (enzyme electrode, pH 7.7, presence of CaCl2) [Somers 1999]; 0.05 mM for (S)-2-octanol (enzyme electrode, pH 7.7, presence of CaCl2) [Somers 1999]; 0.05 mM for 2-Octanol (soluble enzyme, pH 7.7, presence of CaCl2) [Somers 1999]; 0.05 mM for (S)-2-octanol (soluble enzyme, pH 7.7, presence of CaCl2) [Somers 1999]; 0.06 mM for 1-propanol (enzyme electrode, pH 7.7, presence of CaCl2) [Somers 1999]; 0.06 mM for (S)-2-heptanol (enzyme electrode, pH 7.7, presence of CaCl2) [Somers 1999]; 0.06 mM for 1-propanol (soluble enzyme, pH 7.7, presence of CaCl2) [Somers 1999]; 0.09 mM for (S)-2-hexanol (enzyme electrode, pH 7.7, presence of CaCl2) [Somers 1999]; 0.09 mM for (S)-2-hexanol (soluble enzyme, pH 7.7, presence of CaCl2) [Somers 1999]; 0.1 mM for (R)-solketal (enzyme electrode, pH 7.7, presence of CaCl2) [Somers 1999]; 0.11 mM for (R)-solketal (soluble enzyme, pH 7.7, presence of CaCl2) [Somers 1999]; 0.24 mM for 5-methyl-2-hexanol (enzyme electrode, pH 7.7, presence of CaCl2) [Somers 1999]; 0.3 mM for 1,3-butanediol (enzyme electrode, pH 7.7, presence of CaCl2) [Somers 1999]; 0.4 mM for 2-Pentanol (enzyme electrode, pH 7.7, presence of CaCl2) [Somers 1999]; 0.4 mM for (R)-2-octanol (enzyme electrode, pH 7.7, presence of CaCl2) [Somers 1999]
KM in Comamonas testosteroni: 0.4 mM for 4-decanol (enzyme electrode, pH 7.7, presence of CaCl2) [Somers 1999]; 0.4 mM for 4-decanol (soluble enzyme, pH 7.7, presence of CaCl2) [Somers 1999]; 0.6 mM for (R)-2-hexanol (enzyme electrode, pH 7.7, presence of CaCl2) [Somers 1999]; 0.6 mM for 2-Pentanol (soluble enzyme, pH 7.7, presence of CaCl2) [Somers 1999]; 0.7 mM for 4-heptanol (enzyme electrode, pH 7.7, presence of CaCl2) [Somers 1999]; 0.7 mM for (R)-2-heptanol (enzyme electrode, pH 7.7, presence of CaCl2) [Somers 1999]; 0.7 mM for 4-heptanol (soluble enzyme, pH 7.7, presence of CaCl2) [Somers 1999]; 0.75 mM for 4-methyl-2-pentanol (enzyme electrode, pH 7.7, presence of CaCl2) [Somers 1999]; 0.8 mM for Cyclohexanol (enzyme electrode, pH 7.7, presence of CaCl2) [Somers 1999]; 0.8 mM for 3-nonanol (enzyme electrode, pH 7.7, presence of CaCl2) [Somers 1999]; 0.8 mM for 3-nonanol (soluble enzyme, pH 7.7, presence of CaCl2) [Somers 1999]; 0.83 mM for Cyclohexanol (soluble enzyme, pH 7.7, presence of CaCl2) [Somers 1999]; 0.9 mM for 3-octanol (enzyme electrode, pH 7.7, presence of CaCl2) [Somers 1999]; 0.9 mM for 3-methyl-2-pentanol (enzyme electrode, pH 7.7, presence of CaCl2) [Somers 1999]; 0.9 mM for 3-octanol (soluble enzyme, pH 7.7, presence of CaCl2) [Somers 1999]; 0.99 mM for (S)-solketal (soluble enzyme, pH 7.7, presence of CaCl2) [Somers 1999]; 1 mM for (S)-solketal (enzyme electrode, pH 7.7, presence of CaCl2) [Somers 1999]; 1.1 mM for (R)-2-heptanol (soluble enzyme, pH 7.7, presence of CaCl2) [Somers 1999]; 1.2 mM for (R)-2-hexanol (soluble enzyme, pH 7.7, presence of CaCl2) [Somers 1999]; 2.2 mM for ethanol (enzyme electrode, pH 7.7, presence of CaCl2) [Somers 1999]; 2.2 mM for ethanol (soluble enzyme, pH 7.7, presence of CaCl2) [Somers 1999]; 2.9 mM for 3-Heptanol (soluble enzyme, pH 7.7, presence of CaCl2) [Somers 1999]; 4.3 mM for 3-Heptanol (enzyme electrode, pH 7.7, presence of CaCl2) [Somers 1999]; 4.5 mM for (S)-glycidol (enzyme electrode, pH 7.7, presence of CaCl2) [Somers 1999]; 4.5 mM for (S)-2-butanol (soluble enzyme, pH 7.7, presence of CaCl2) [Somers 1999]; 4.8 mM for (R)-glycidol (enzyme electrode, pH 7.7, presence of CaCl2) [Somers 1999]; 5 mM for (S)-2-butanol (enzyme electrode, pH 7.7, presence of CaCl2) [Somers 1999]; 5.3 mM for 3-Hexanol (soluble enzyme, pH 7.7, presence of CaCl2) [Somers 1999]; 6.3 mM for 3-Hexanol (enzyme electrode, pH 7.7, presence of CaCl2) [Somers 1999]; 8 mM for 2-butanol (soluble enzyme, pH 7.7, presence of CaCl2) [Somers 1999]
KM in Comamonas testosteroni: 12 mM for 2-butanol (enzyme electrode, pH 7.7, presence of CaCl2) [Somers 1999]; 22 mM for 2-propanol (enzyme electrode, pH 7.7, presence of CaCl2) [Somers 1999]; 28 mM for 3-Pentanol (enzyme electrode, pH 7.7, presence of CaCl2) [Somers 1999]; 28 mM for (R)-2-butanol (soluble enzyme, pH 7.7, presence of CaCl2) [Somers 1999]; 30 mM for (R)-2-butanol (enzyme electrode, pH 7.7, presence of CaCl2) [Somers 1999]; 30 mM for 2-propanol (soluble enzyme, pH 7.7, presence of CaCl2) [Somers 1999]; 30 mM for 3-Pentanol (soluble enzyme, pH 7.7, presence of CaCl2) [Somers 1999]; 4 mM for (R)-solketal (pH 7.5, presence of CaCl2) [Geerlof 1994]; 81 mM for (R)-solketal aldehyde (pH 7.5, presence of CaCl2) [Geerlof 1994]; 182 mM for (S)-solketal aldehyde (pH 7.5, presence of CaCl2) [Geerlof 1994]; 197 mM for Ethanal (pH 7.5, presence of CaCl2) [Geerlof 1994]; 211 mM for ethanol (pH 7.5, presence of CaCl2) [Geerlof 1994]; 302 mM for (R)-3-bromo-2-methyl-1-propanol (pH 7.5, presence of CaCl2) [Geerlof 1994]; 0.005 mM for 1-Pentanol (pH 7.5, 25°C) [Stigter 1997]; 0.005 mM for 1-Octanol (pH 7.5, 25°C) [Stigter 1997]; 0.006 mM for 1-butanol (pH 7.5, 25°C) [Stigter 1997]; 0.05 mM for 2-Octanol (pH 7.5, 25°C) [Stigter 1997]; 0.06 mM for 1-propanol (pH 7.5, 25°C) [Stigter 1997]; 0.11 mM for 3-Methylcyclohexanol (pH 7.5, 25°C) [Stigter 1997]; 0.4 mM for 4-decanol (pH 7.5, 25°C) [Stigter 1997]; 0.6 mM for 2-Pentanol (pH 7.5, 25°C) [Stigter 1997]; 0.7 mM for Ethanal (pH 7.5, 25°C) [Stigter 1997]; 0.7 mM for 4-heptanol (pH 7.5, 25°C) [Stigter 1997]; 0.8 mM for 3-nonanol (pH 7.5, 25°C) [Stigter 1997]; 0.83 mM for Cyclohexanol (pH 7.5, 25°C) [Stigter 1997]; 0.9 mM for 3-octanol (pH 7.5, 25°C) [Stigter 1997]; 2.9 mM for 3-Heptanol (pH 7.5, 25°C) [Stigter 1997]; 5.3 mM for 3-Hexanol (pH 7.5, 25°C) [Stigter 1997]; 8 mM for 2-butanol (pH 7.5, 25°C) [Stigter 1997]; 30 mM for 2-propanol (pH 7.5, 25°C) [Stigter 1997]; 30 mM for 3-Pentanol (pH 7.5, 25°C) [Stigter 1997]; 50 mM for 1,3-cyclohexandiol (pH 7.5, 25°C) [Stigter 1997]; 81 mM for 2-Methylcyclohexanol (pH 7.5, 25°C) [Stigter 1997]
kcat in Comamonas testosteroni: 17.5 s-1 for ethanol (pH 7.5, 25°C) [Jongejan 2003]; 0.18 s-1 for (S)-solketal (pH 7.5, presence of CaCl2) [Geerlof 1994]; 2.12 s-1 for (R)-solketal (pH 7.5, presence of CaCl2) [Geerlof 1994]; 8.3 s-1 for (R)-solketal aldehyde (pH 7.5, presence of CaCl2) [Geerlof 1994]; 17.1 s-1 for (S)-solketal aldehyde (pH 7.5, presence of CaCl2) [Geerlof 1994]; 17.9 s-1 for ethanol (pH 7.5, presence of CaCl2) [Geerlof 1994]; 19.9 s-1 for Ethanal (pH 7.5, presence of CaCl2) [Geerlof 1994]; 20.3 s-1 for (R)-3-bromo-2-methyl-1-propanol (pH 7.5, presence of CaCl2) [Geerlof 1994]
kcat/KM in Comamonas testosteroni: 67 mM-1 s-1 for (R)-3-bromo-2-methyl-1-propanol (pH 7.5, presence of CaCl2) [Geerlof 1994]; 85 mM-1 s-1 for ethanol (pH 7.5, presence of CaCl2) [Geerlof 1994]; 94 mM-1 s-1 for (S)-solketal aldehyde (pH 7.5, presence of CaCl2) [Geerlof 1994]; 101 mM-1 s-1 for Ethanal (pH 7.5, presence of CaCl2) [Geerlof 1994]; 102 mM-1 s-1 for (R)-solketal aldehyde (pH 7.5, presence of CaCl2) [Geerlof 1994]; 517 mM-1 s-1 for (R)-solketal (pH 7.5, presence of CaCl2) [Geerlof 1994]
Specific activity in Comamonas testosteroni: 20.5 µmol/min/mg [De Jong 1995b]
Subunits in Comamonas testosteroni: monomer (1 * 65000, SDS-PAGE) [Groen 1986]; monomer (1 * 71000, SDS-PAGE, 1 * 73200, calculated) [De Jong 1995b]
Molecular weight in Comamonas testosteroni: 65000 Da (1 * 65000, SDS-PAGE) [Groen 1986]; 70000 Da (gel filtration) [Groen 1986]; 71000 Da (PAGE) [De Jong 1995b]; 73200 Da (1 * 71000, SDS-PAGE, 1 * 73200, calculated) [De Jong 1995b]
pH optimum in Comamonas testosteroni: 7.7 [Groen 1986]
Storage in Comamonas testosteroni: -70°C, storage for prolonged periods without loss of activity [Groen 1986]; 4°C, 0.15 M potassium phosphate buffer, pH 7.0, storage for routine purposes [Groen 1986]
Crystal structure in Comamonas testosteroni: to 1.44 A resolution. The N-terminal domain has a beta-propeller fold and binds one pyrroloquinoline quinone cofactor and one calcium ion in the active site. A tetrahydrofuran-2-carboxylic acid molecule is present in the substrate-binding cleft. The C-terminal domain is an -helical type I cytochrome c with His608 and Met647 as heme-iron ligands. An unusual disulfide bond between two adjacent cysteines bridges the redox centers. It appears essential for electron transfer. A water channel delineates a possible pathway for proton transfer from the active site to the solvent [Oubrie 2002]; to 2.4 A resolution, space group C2 [Oubrie 2001]
Purification in Comamonas testosteroni: from ethanol-grown cells [De Jong 1995b]
Application in Comamonas testosteroni: biotechnology (co-immobilization of enzyme with redox polymer poly(vinylpyridine) complex functionalized with osmium bis(bipyridine) chloride on an electrode. The enzyme electrode readily oxidizes primary alcohols and secondary alcohols with maximum current densities varying between 0.43 and 0.98 A per m2 depending on the substrate and the operation temperature. The enzyme electrode is enantioselective in the oxidation of secondary alcohols. A strong preference is observed for the (S)-2-alcohols, the enantioselectivity increases with increasing chain length. The enantiomeric ratio E increases from 13 for (R,S)-2-butanol to approximately 80 for (R,S)-2-heptanol and (R,S)-2-octanol) [Somers 1999]
Names used in Comamonas testosteroni: quinohaemoprotein alcohol dehydrogenase [Groen 1986]; quinohemoprotein alcohol dehydrogenase [Jongejan 2003]; QH-ADH [Oubrie 2001]

Protein in Pseudomonas putida: qbdA (Q8GR64) [Toyama 2001]; studied in [Toyama 1995]
Substrates and products in Pseudomonas putida: 1,2-butanediol + ferricyanide -> 2-hydroxybutanal + ferrocyanide (ADH IIB, 84% of the activity with 1-butanol. ADH IIG, 86% of the activity with 1,2-propanediol) [Toyama 1995]; 1,2-ethanediol + ferricyanide -> hydroxyacetaldehyde + ferrocyanide (ADH IIB, 0% of the activity with 1-butanol. ADH IIG, 71% of the activity with 1,2-propanediol) [Toyama 1995]; 1,2-propanediol + ferricyanide -> 2-hydroxypropanal + ferrocyanide (ADH IIB, 43% of the activity with 1-butanol. ADH IIG, maximum activity) [Toyama 1995]; 1,3-butanediol + ferricyanide -> 3-hydroxybutanal + ferrocyanide (ADH IIB, 105% of the activity with 1-butanol. ADH IIG, 75% of the activity with 1,2-propanediol) [Toyama 1995]; 1,3-propandione + ferricyanide -> 3-hydroxypropanal + ferrocyanide (ADH IIB, 61% of the activity with 1-butanol. ADH IIG, 42% of the activity with 1,2-propanediol) [Toyama 1995]; 1,4-butanediol + ferricyanide -> 4-hydroxybutanal + ferrocyanide (ADH IIB, 110% of the activity with 1-butanol. ADH IIG, 75% of the activity with 1,2-propanediol) [Toyama 1995]; 1-butanol + ferricyanide -> butanal + ferrocyanide (ADH IIG, 42% of the activity with 1,2-propanediol) [Toyama 1995]; 1-heptanol + ferricyanide -> heptanal + ferrocyanide (ADH IIB, 99% of the activity with 1-butanol. ADH IIG, 39% of the activity with 1,2-propanediol) [Toyama 1995]; 1-hexanol + ferricyanide -> hexanal + ferrocyanide (ADH IIB, 70% of the activity with 1-butanol. ADH IIG, 46% of the activity with 1,2-propanediol) [Toyama 1995]; 1-octanol + ferricyanide -> octanal + ferrocyanide (ADH IIB, 44% of the activity with 1-butanol. ADH IIG, 24% of the activity with 1,2-propanediol) [Toyama 1995]; 1-pentanol + ferricyanide -> pentanal + ferrocyanide (ADH IIB, 100% of the activity with 1-butanol. ADH IIG, 40% of the activity with 1,2-propanediol) [Toyama 1995]; 1-propanol + ferricyanide -> propanal + ferrocyanide (ADH IIB, 70% of the activity with 1-butanol. ADH IIG, 41% of the activity with 1,2-propanediol) [Toyama 1995]; 2,3-butanediol + ferricyanide -> 3-hydroxybutan-2-one + ferrocyanide (ADH IIB, 12% of the activity with 1-butanol. ADH IIG, 71% of the activity with 1,2-propanediol) [Toyama 1995]; 2,4-pentanediol + ferricyanide -> 4-hydroxypentan-2-one + ferrocyanide (ADH IIB, 45% of the activity with 1-butanol. ADH IIG, 0% of the activity with 1,2-propanediol) [Toyama 1995]; 2-butanol + ferricyanide -> butanone + ferrocyanide (ADH IIB, 90% of the activity with 1-butanol. ADH IIG, 15% of the activity with 1,2-propanediol) [Toyama 1995]
Substrates and products in Pseudomonas putida: 2-hexanol + ferricyanide -> hexan-2-one + ferrocyanide (ADH IIB, 99% of the activity with 1-butanol. ADH IIG, 33% of the activity with 1,2-propanediol) [Toyama 1995]; 2-pentanol + ferricyanide -> pentan-2-one + ferrocyanide (ADH IIB, 120% of the activity with 1-butanol. ADH IIG, 19% of the activity with 1,2-propanediol) [Toyama 1995]; 2-propanol + ferricyanide -> acetone + ferrocyanide (ADH IIB, 52% of the activity with 1-butanol. ADH IIG, 0% of the activity with 1,2-propanediol) [Toyama 1995]; 3-pentanol + ferricyanide -> pentan-3-one + ferrocyanide (ADH IIB, 43% of the activity with 1-butanol. ADH IIG, 15% of the activity with 1,2-propanediol) [Toyama 1995]; allyl alcohol + ferricyanide -> prop-2-enal + ferrocyanide (ADH IIB, 160% of the activity with 1-butanol. ADH IIG, 46% of the activity with 1,2-propanediol) [Toyama 1995]; butanal + ferrocyanide -> 1-butanol + ferricyanide (ADH IIB, 32% of the activity with 1-butanol. ADH IIG, 13% of the activity with 1,2-propanediol) [Toyama 1995]; ethanal + ferrocyanide -> ethanol + ferricyanide (ADH IIB, 78% of the activity with 1-butanol. ADH IIG, 16% of the activity with 1,2-propanediol) [Toyama 1995]; ethanol + ferricyanide -> ethanal + ferrocyanide (ADH IIB, 78% of the activity with 1-butanol. ADH IIG, 22% of the activity with 1,2-propanediol) [Toyama 1995]; glycerol + ferrocyanide -> 2,3-dihydroxypropanal + ferricyanide (ADH IIB, 0% of the activity with 1-butanol. ADH IIG, 63% of the activity with 1,2-propanediol) [Toyama 1995]; iso-amyl alcohol + ferricyanide -> 3-methylbutanol + ferrocyanide (ADH IIB, 100% of the activity with 1-butanol. ADH IIG, 93% of the activity with 1,2-propanediol) [Toyama 1995]; propanal + ferrocyanide -> 1-propanol + ferricyanide (ADH IIB, 125% of the activity with 1-butanol. ADH IIG, 58% of the activity with 1,2-propanediol) [Toyama 1995]
Cofactors in Pseudomonas putida: heme [Toyama 2001]; heme c (both isoforms ADH IIB and ADH IIG) [Toyama 1995]; pyrroloquinoline quinone (both isoforms ADH IIB and ADH IIG) [Toyama 1995]
KM in Pseudomonas putida: 0.105 mM for 1-butanol (isoform ADH IIB, pH 8.0) [Toyama 1995]; 0.15 mM for 1-butanol (isoform ADH IIG, pH 8.0) [Toyama 1995]; 0.226 mM for 1,2-propanediol (isoform ADH IIG, pH 8.0) [Toyama 1995]; 2.4 mM for glycerol (isoform ADH IIG, pH 8.0) [Toyama 1995]; 3-3.2 mM for ethanol (isoform ADH IIG, pH 8.0) [Toyama 1995]; 5.61 mM for ethanol (isoform ADH IIB, pH 8.0) [Toyama 1995]; 10.2 mM for 1,2-propanediol (isoform ADH IIB, pH 8.0) [Toyama 1995]
Specific activity in Pseudomonas putida: 14 µmol/min/mg (isoform ADH IIG, pH 9.0) [Toyama 1995]
Function in Pseudomonas putida: metabolism (ADH IIB is formed in the cells grown on alcohols of medium chain length and also on 1,3-butanediol. Induction of ADH IIG is restricted to 1,2-propanediol or glycerol, of which the former alcohol is more effective) [Toyama 1995]
Subunits in Pseudomonas putida: x * 72630, calculated, x * 73262, MALDI-TOF including heme c [Toyama 2001]; monomer (ADH IIB, 1 * 69000, SDS-PAGE. ADH IIG, 1 * 72000, SDS-PAGE) [Toyama 1995]
Molecular weight in Pseudomonas putida: 72630 Da (x * 72630, calculated, x * 73262, MALDI-TOF including heme c) [Toyama 2001]; 73262 Da (x * 72630, calculated, x * 73262, MALDI-TOF including heme c) [Toyama 2001]; 69000 Da (ADH IIB, 1 * 69000, SDS-PAGE. ADH IIG, 1 * 72000, SDS-PAGE) [Toyama 1995]; 72000 Da (ADH IIB, 1 * 69000, SDS-PAGE. ADH IIG, 1 * 72000, SDS-PAGE) [Toyama 1995]
Names used in Pseudomonas putida: ADH IIB [Toyama 2001, Toyama 1995]; ADH IIG [Toyama 1995]

References:
[Groen 1986] Groen, B.W.; van Kleef, M.A.G.; Duine, J.A. Quinohaemoprotein alcohol dehydrogenase apoenzyme from Pseudomonas testosteroni (1986), Biochem. J., 234, 611-615.
[De Jong 1995a] De Jong, G.A.H.; Caldeira, J.; Sun, J.; Jongejan, J.A.; de Vries, S.; Loehr, T.M.; Moura, I.; Moura, J.J.G.; Duine, J.A. Characterization of the interaction between PQQ and heme c in the quinohemoprotein ethanol dehydrogenase from Comamonas testosteroni (1995), Biochemistry, 34, 9451-9458.
[De Jong 1995b] De Jong, G.A.H.; Geerlof, A.; Stoorvogel, J.; Jongejan, J.A.; de Vries, S.; Duine, J.a. Quinohemoprotein ethanol dehydrogenase from Comamonas testosteroni. Purification, characterization, and reconstitution of the apoenzyme with pyrolloquinoline quinone analogues (1995), Eur. J. Biochem., 230, 899-905.
[Jongejan 2003] Jongejan, A.; Jongejan, J.A.; Hagen, W.R. Deuterium isotope effect on enantioselectivity in the Comamonas testosteroni quinohemoprotein alcohol dehydrogenase-catalyzed kinetic resolution of rac-2,2-dimethyl-4-hydroxymethyl-1,3-dioxolane, solketal (2003), Biochim. Biophys. Acta, 1647, 297-302.
[Oubrie 2002] Oubrie, A.; Rozeboom, H.J.; Kalk, K.H.; Huizinga, E.G.; Dijkstra, B.W. Crystal structure of quinohemoprotein alcohol dehydrogenase from Comamonas testosteroni: structural basis for substrate oxidation and electron transfer (2002), J. Biol. Chem., 277, 3727-3732.
[Toyama 2001] Toyama, H.; Aoki, N.; Matsushita, K.; Adachi, O. Azurin involved in alcohol oxidation system in Pseudomonas putida HK5: expression analysis and gene cloning. (2001), Biosci. Biotechnol. Biochem., 65, 1617-1626.
[Toyama 1995] Toyama, H.; Fujii, A.; Matsushita, K.; Shinagawa, E.; Ameyama, M.; Adachi, O. Three distinct quinoprotein alcohol dehydrogenases are expressed when Pseudomonas putida is grown on different alcohols (1995), J. Bacteriol., 177, 2442-2450.
[Oubrie 2001] Oubrie, A.; Huizinga, E.G.; Rozeboom, H.e.J.; Kalk, K.H.; de Jong, G.A.H.; Duine, J.A.; Dijkstra, B.W. Crystallization of quinohemoprotein alcohol dehydrogenase from Comamonas testosteroni: crystals with unique optical properties (2001), Acta Crystallogr. Sect. D, D57, 1732-1734.
[Somers 1999] Somers, W.A.C.; Stigter, E.C.A.; Van Hartingsveldt, W.; Van Der Lugt, J.P. Enantioselective oxidation of secondary alcohols at a quinohemoprotein alcohol dehydrogenase electrode (1999), Appl. Biochem. Biotechnol., 75, 151-161.
[Geerlof 1994] Geerlof, A.; Rakels, J.J.L.; Straathof, A.J.J.; Heijnen, J.J.; Jongejan, J.A.; Duine, J.A. Description of the kinetic mechanism and the enantioselectivity of quinohaemoprotein ethanol dehydrogenase from Comamonas testosteroni in the oxidation of alcohols and aldehydes (1994), Eur. J. Biochem., 226, 537-546.
[Stigter 1997] Stigter, E.C.A.; van der Lugt, J.P.; Somers, W.A.C. Enantioselective oxidation of secondary alcohols by quinohemoprotein alcohol dehydrogenase from Comamonas testosteroni (1997), J. Mol. Catal. B, 2, 291-297.